A KEGG ortholog group

Reactions catalysed
  ATP + Creatine <=> ADP + Phosphocreatine (R01881)

Pathways
  Arginine and proline metabolism (map00330)
  Metabolic pathways (map01100)

Modules
  Creatine pathway (M00047)

Functional classification
  KEGG Orthology (KO) > Brite Hierarchies > Protein families: signaling and cellular processes > Exosome
  Enzymes > 2. Transferases > 2.7  Transferring phosphorus-containing groups > 2.7.3  Phosphotransferases with a nitrogenous group as acceptor > 2.7.3.2  this ortholog
  Exosome > Exosomal proteins > Exosomal proteins of epithelial cells

This ortholog is creatine kinase.
KEGG ortholog K00933
EC: 2.7.3.2

Genes in model organisms
  Homo sapiens (human): CKB, CKM, CKMT1B, CKMT2, CKMT1A
  Mus musculus (house mouse): Ckb, Ckmt1, Ckmt2
  Rattus norvegicus (rat): Ckb, Ckm, Ckmt1, Ckmt2
  Danio rerio (zebrafish): ckbb, ckmt1, ckmt2a, ckba, ckmt2b

Cross-references
  GO: 0004111

References
  Haas RC et al. Isolation and characterization of the gene and cDNA encoding human mitochondrial creatine kinase. J Biol Chem 264:2890-7 (1989) PMID:2914937
